Trp repressor binding protein WrbA (wrbA, PA0949)

Organism: Pseudomonas aeruginosa PAO1
Location: Periplasmic
General function: RNA metabolic process, negative regulation of transcription, DNA-templated, cellular response to oxidative stress
Specific function: electron carrier activity, FMN binding, oxidoreductase activity, oxidoreductase activity, acting on NAD(P)H, quinone or similar compound as acceptor, NAD(P)H dehydrogenase (quinone) activity

Gene Ontology
Function: electron carrier activity; FMN binding; oxidoreductase activity; oxidoreductase activity, acting on NAD(P)H, quinone or similar compound as acceptor; NAD(P)H dehydrogenase (quinone) activity
Process: RNA metabolic process; negative regulation of transcription, DNA-templated; cellular response to oxidative stress